Pathway figure: Jak-Stat pathway of C
Paper: Scrutinizing the immune defence inventory of Camponotus floridanus applying total transcriptome sequencing. Shishir K. Gupta, et al. BMC Genomics. 2015;16(1):540. PMC4508827, F7
Automatic matches of the figure's words to Homo sapiens gene names (unchecked): CDK2, RAF1, PDK1, CDK4, PTEN, PIAS1

Caption: The Jak-Stat pathway of C. floridanus. All identified signalling components are mapped on the comprehensive immune network of D. melanogaster. The names of the factors correspond to the Drosophila designations. Connectivity among nodes is based either on positive attribute (blue arrow) or negative attribute (red arrow). Missing components are shown in grey colour. Nuclear translocation is shown by a green arrow. Factors significantly upregulated on the transcriptional level upon immune-challenge are shown by green boxes
